CS-MAP3K7IP1-MAP3K7IP2 complex

Organism: Homo sapiens

Subunits
Citrate synthase, mitochondrial (CS, UniProt O75390), EC 2.3.3.1
TGF-beta-activated kinase 1 and MAP3K7-binding protein 1 (TAB1, UniProt Q15750). May be an important signaling intermediate between TGFB receptors and MAP3K7/TAK1. May play an important role in mammalian embryogenesis.
TGF-beta-activated kinase 1 and MAP3K7-binding protein 2 (TAB2, UniProt Q9NYJ8). Adapter linking MAP3K7/TAK1 and TRAF6. Promotes MAP3K7 activation in the IL1 signaling pathway. The binding of 'Lys-63'-linked polyubiquitin chains to TAB2 promotes autophosphorylation of MAP3K7 at 'Thr-187'. Involved in heart development.